Data on one enzyme class from the literature (BRENDA) (part 3 of 3)
Reaction: L-glutamate 5-semialdehyde + NAD+ + H2O = L-glutamate + NADH + H+

Subunits:
- dimer (2 * 132000, detergent solubilized, disc gel electrophoresis); Salmonella enterica subsp. enterica serovar Typhimurium [Menzel 1981b]
- dimer (2 * 50000, SDS-PAGE); Lysinibacillus sphaericus [Isobe 1987]
- dimer (2 * 59000, SDS-PAGE); Rattus norvegicus [Small 1990]
- dimer (66000, SDS-PAGE); Homo sapiens [Small 1990]
- dimer (crystallization data); Bacillus licheniformis [Luo 2013]
- dimer (dynamic light scattering and crystallization data); Halalkalibacterium halodurans [Luo 2013]
- dimer or tetramer (GSALDH exists in an equilibrium between a domain-swapped dimer and the dimer-of-dimers tetramer); Physcomitrium patens, Zea mays [Korasick 2019]
- hexamer (consisting of three dimers, crystallization data); Thermus thermophilus [Inagaki 2006]
- hexamer (crystallization data); Saccharomyces cerevisiae [Pemberton 2014]
- hexamer (protein exists primarily as a trimer-of-dimers hexamer in solution, small-angle X-ray scattering and crystallization data); Thermus thermophilus, Deinococcus radiodurans [Luo 2013]
- monomer (1 * 132000, membrane bound in vivo, disc gel electrophoresis); Salmonella enterica subsp. enterica serovar Typhimurium [Menzel 1981b]
- monomer (1 * 52000, isoform B, SDS-PAGE); Hyalomma dromedarii [Fahmy 1997]
- monomer (1 * 59000, isoform A, SDS-PAGE); Hyalomma dromedarii [Fahmy 1997]
- multimer (x * 62400, calculated, x * 64000, SDS-PAGE); Trypanosoma cruzi [Mantilla 2015]
- tetramer (4 * 58200, SDS-PAGE); Oryza sativa [Forlani 2015]
- tetramer (4 * 60000, SDS-PAGE); Solanum tuberosum [Forlani 1997b]
- tetramer (4 * 68000, SDS-PAGE); Streptomyces coelicolor [Smith 1995]

Molecular weight:
- putA gene product, different forms by native PAGE with 2 activities: proline oxidase and 1-pyrroline-5-carboxylate dehydrogenase activity; Salmonella enterica subsp. enterica serovar Typhimurium [Menzel 1981b]
- 100000 Da (gel filtration); Lysinibacillus sphaericus [Isobe 1987]
- 115000 Da (sucrose-glycerol density gradient sedimentation); Rattus norvegicus [Small 1990]
- 119000 Da (dynamic light scattering); Halalkalibacterium halodurans, Bacillus licheniformis [Luo 2013]
- 132000 Da (1 * 132000, membrane bound in vivo, disc gel electrophoresis); Salmonella enterica subsp. enterica serovar Typhimurium [Menzel 1981b]
- 132000 Da (2 * 132000, detergent solubilized, disc gel electrophoresis); Salmonella enterica subsp. enterica serovar Typhimurium [Menzel 1981b]
- 142000 Da (gel filtration); Homo sapiens [Small 1990]
- 240000 Da (gel filtration); Solanum tuberosum [Forlani 1997b]
- 259000 Da (gel filtration); Oryza sativa [Forlani 2015]
- 265000-305000 Da (native PAGE and gel filtration); Streptomyces coelicolor [Smith 1995]
- 364600 Da (SAXS distance distribution function calculation); Trypanosoma cruzi [Mantilla 2015]
- 50000 Da (2 * 50000, SDS-PAGE); Lysinibacillus sphaericus [Isobe 1987]
- 50000 Da (isoform B, gel filtration); Hyalomma dromedarii [Fahmy 1997]
- 52000 Da (1 * 52000, isoform B, SDS-PAGE); Hyalomma dromedarii [Fahmy 1997]
- 58200 Da; Oryza sativa [Forlani 2015]
- 59000 Da (1 * 59000, isoform A, SDS-PAGE); Hyalomma dromedarii [Fahmy 1997]
- 59000 Da (2 * 59000, SDS-PAGE); Rattus norvegicus [Small 1990]
- 60000 Da (4 * 60000, SDS-PAGE); Solanum tuberosum [Forlani 1997b]
- 60000 Da (isoform A, gel filtration); Hyalomma dromedarii [Fahmy 1997]
- 60500 Da; Oryza sativa [Gao 2009]
- 62400 Da; Trypanosoma cruzi [Mantilla 2015]
- 64000 Da; Trypanosoma cruzi [Mantilla 2015]
- 649300 Da (dynamic light scattering); Trypanosoma cruzi [Mantilla 2015]
- 66000 Da (66000, SDS-PAGE); Homo sapiens [Small 1990]
- 68000 Da (4 * 68000, SDS-PAGE); Streptomyces coelicolor [Smith 1995]
- 714900 Da (gel filtration); Trypanosoma cruzi [Mantilla 2015]
- 77700 Da; Oryza sativa [Gao 2009]

pH optimum:
- 6.5-7; Lysinibacillus sphaericus [Isobe 1987]
- 6.7; Oryza sativa [Forlani 2015]
- 6.7-7.7; Rattus norvegicus [Herzfeld 1977]
- 7-10 (broad); Thermus thermophilus [Inagaki 2006]
- 7.3-8.3; Solanum tuberosum [Forlani 1997b]
- 7.4 (1-pyrroline-3-hydroxy-5-carboxylate); Bos taurus [Adams 1960]
- 7.4 (both isoforms); Nicotiana plumbaginifolia [Forlani 1997a]
- 7.5; Physcomitrium patens, Zea mays [Korasick 2019]
- 7.5 (both isoforms); Hyalomma dromedarii [Fahmy 1997]
- 7.6; Zea mays [Stewart 1974]
- 7.8 (assay at); Rattus norvegicus [Haslett 2004]
- 8 (independent of buffer); Hordeum vulgare subsp. vulgare [Boggess 1975]
- 8-8.5; Rattus norvegicus [Small 1990]
- 8.5-8.6; Bos taurus [Strecker 1971, Strecker 1960]

pH range:
- 5.5-7.5 (cofactor NAD+); Lysinibacillus sphaericus [Isobe 1987]
- 5.5-8 (cofactor NADP+); Lysinibacillus sphaericus [Isobe 1987]
- 6-9.5; Zea mays [Stewart 1974]
- 6.5-7.7 (both isoforms); Nicotiana plumbaginifolia [Forlani 1997a]
- 7.4-9.4; Bos taurus [Strecker 1960]

Temperature optimum:
- 30 °C (assay at); Zea mays [Korasick 2019]
- 35 °C (cofactor NAD+); Lysinibacillus sphaericus [Isobe 1987]
- 37 °C (assay at); Rattus norvegicus [Haslett 2004]
- 38 °C; Solanum tuberosum [Forlani 1997b]
- 45 °C (cofactor NADP+); Lysinibacillus sphaericus [Isobe 1987]
- 46 °C; Oryza sativa [Forlani 2015]

Temperature range:
- 15-37.5 °C; Solanum tuberosum [Forlani 1997b]

pI:
- 5.6 (isoelectric focusing); Oryza sativa [Forlani 2015]

Thermal stability:
- 35 °C (15 min, 40% loss of activity in presence of NAD+, 2% loss of activity in presence of NADP+); Lysinibacillus sphaericus [Isobe 1987]
- 40 °C (15 min, 75% loss of activity in presence of NAD+, 10% loss of activity in presence of NADP+); Lysinibacillus sphaericus [Isobe 1987]
- 45 °C (half-life 44 min); Solanum tuberosum [Forlani 1997b]
- 47.5 °C (5 min, 50% loss of activity); Oryza sativa [Forlani 2015]
- 50 °C (half-life 30 min); Solanum tuberosum [Forlani 1997b]
- 53 °C (PpALDH12 has the highest Tm of 53.0°C in 150 mM sodium diphosphate, pH 7.5 (containing 5% glycerol)); Physcomitrium patens [Korasick 2019]
- 75.7 °C (ZmALDH12 displays a Tm of 75.7°C in 150 mM Tris-HCl buffer, pH 7.5 (containing 100 mM NaCl and 5% glycerol)); Zea mays [Korasick 2019]

Stability:
- glutathione stabilizes; Bos taurus [Adams 1960]
- NADP+ stabilizes; Lysinibacillus sphaericus [Isobe 1987]
- the maize enzyme is greatly stabilized in presence of NaCl; Zea mays [Korasick 2019]
- the moss enzyme is not stabilized in presence of NaCl; Physcomitrium patens [Korasick 2019]

Storage:
- -15°C, 50% loss of activity, 2 months; Bos taurus [Strecker 1971, Strecker 1960]
- 0°C, 0.2 M potsassium phosphate or 0.2 M KCl, pH 7.4, 45 days, 70-80% activity remains; Solanum tuberosum [Forlani 1997b]
- 0°C, 25 mM Hepes-KOH, pH 7.4, 0.5 mM dithiothreitol, 1 mM MgCl2, 1% polyvinyl polypyrrolidone, loss of 90% activity after 15 days; Solanum tuberosum [Forlani 1997b]
- 0°C, 70 mM Tris-HCl buffer, pH 8.2, 30% v/v glycerol, several weeks; Salmonella enterica subsp. enterica serovar Typhimurium [Menzel 1981b]

Crystal structure:
- apoenzyme and in complex with NAD+, to 1.95 and 2.17 A resolution, respectively; Saccharomyces cerevisiae [Pemberton 2014]
- complexed with glutarate, succinate, malonate, glyoxylate, and acetate; Mus musculus [Pemberton 2013]
- mutants R100A crystallizes in the same lattice as wild-type, mutant R100A/K104A/R111A crystaLLIZES IN space group P1; Thermus thermophilus [Luo 2013]
- purified ZmALDH12 in complex with NAD+, sitting drop vapour diffusion method, mixing of 2 mg/ml protein in 50 mM Tris, pH 7.8, 50 mM NaCl, 0.5 mM tris(2-caboxyethyl)phosphine (TCEP), 1 mM NAD+, and 5% v/v glycerol with a crystallization solution containing 0.09 M sodium nitrate, sodium phosphate, and ammonium sulfate, and a precipitant mixture containing 25% v/v 2-methyl-2,4-pentanediol, 25% w/v PEG 1000, and 25% w/v polyethylene glycol 3350, and 0.1 M Tris/bicine pH 8.5, in a 1:1 ratio v/v, X-ray diffraction structure determination and analysis at 2.20 A resolution, structure modeling using molecular replacement and a search model derived from a betaine ALDH (PDB ID 4MPY); Zea mays [Korasick 2019]
- space group P21 with eight molecules in the asymmetric unit; Halalkalibacterium halodurans [Luo 2013]
- the substrate-free form displays multiple active site conformations. Protein forms a trimer-of-dimers hexamer in solution; Homo sapiens [Pemberton 2014]
- unligandend form and in complex with NAD+, NADPH, and with product glutamate; Thermus thermophilus [Inagaki 2006]

Cloning:
- expression in Escherichia coli; Homo sapiens, Saccharomyces cerevisiae, Penicillium oxalicum, Oryza sativa, Trypanosoma cruzi, Thermus thermophilus, Deinococcus radiodurans, Halalkalibacterium halodurans, Bacillus licheniformis [Pemberton 2014, Gong 2014, Forlani 2015, Mantilla 2015, Luo 2013]
- gene ALDH12, composed of 15 exons on chromosome 6, phylogenetic analysis, the maize cultivar Cellux cDNA sequence differs in 15 bases leading to five amino acid substitutions (P86S, V88M, A127T, V468I and V532I) compared to the sequenced B73 cultivar, recombinant expression of His-tagged wild-type and mutant enzymes in Escherichia coli; Zea mays [Korasick 2019]
- gene ALDH12, composed of 16 exons on chromosome 5, phylogenetic analysis; Physcomitrium patens [Korasick 2019]
- into the pGEM-T easy vector for sequencing; Oryza sativa [Gao 2009]
- prn gene cluster characterization with help of mutations and physical mapping; Aspergillus nidulans [Hull 1989]
- pruA gene, nucleotide sequence and deduced amino acid sequence thereof; Agaricus bisporus [Schaap 1997]

Purification:
- amino acid composition determination; Hyalomma dromedarii [Fahmy 1997]
- copurification with proline oxidase; Salmonella enterica subsp. enterica serovar Typhimurium [Menzel 1981b]
- partial; Rattus norvegicus, Pisum sativum, Bos taurus [Small 1987, Stewart 1974, Adams 1960]
- partial, isoforms I and II; Nicotiana plumbaginifolia [Forlani 1997a]
- recombinant His-tagged wild-type and mutant enzymes from Escherichia coli by nickel affinity chromatography, gel filtration, and ultrafiltration; Zea mays [Korasick 2019]
- subcellular fractionation, isolation of mitochondria; Rattus norvegicus [Haslett 2004]

Application:
- agriculture (possible target for upleveled nitrogen usage in commercial mushroom breeding); Agaricus bisporus [Schaap 1997]
- medicine (investigation of regulation of antibiotic production, i.e. undecylprodigiosin and related compounds, in secondary metabolism from proline as amino acid precursor); Streptomyces coelicolor [Smith 1995]

Enzyme: EC 1.2.1.88: L-glutamate gamma-semialdehyde dehydrogenase.
Names used:
- aldehyde dehydrogenase 12; Physcomitrium patens, Zea mays [Korasick 2019]
- ALDH12; Physcomitrium patens, Zea mays [Korasick 2019]
- Aldh4a1; Mus musculus, Homo sapiens, Saccharomyces cerevisiae [Pemberton 2013, Pemberton 2014]
- DELTA1-pyrroline-5-carboxylate dehydrogenase; Rattus norvegicus, Oryza sativa [Haslett 2004, Gao 2009]
- delta1-pyrroline-5-carboxylate synthetase; Oryza sativa [Gao 2009]
- DR_0813; Deinococcus radiodurans [Luo 2013]
- GSALDH; Physcomitrium patens, Zea mays [Korasick 2019]
- LRRP Ba1-651; Rattus norvegicus [Tizzano 2007]
- NAD+-dependent glutamate gamma-semialdehyde dehydrogenase; Physcomitrium patens, Zea mays [Korasick 2019]
- OsALDH12; Oryza sativa [Gao 2009]
- OsALDH18-2; Oryza sativa [Gao 2009]
- P5C dehydrogenase; Rattus norvegicus, Agaricus bisporus, Streptomyces coelicolor, Nicotiana plumbaginifolia, Solanum tuberosum [Small 1990, Small 1987, Schaap 1997, Smith 1995, Forlani 1997a, Forlani 2000, Forlani 1997b]
- P5C synthase; Mammalia [Wu 2009]
- P5C-DH; Solanum tuberosum [Forlani 2000]
- P5CD; Hyalomma dromedarii [Fahmy 1997]
- P5CDH; Rattus norvegicus, Arabidopsis thaliana, Homo sapiens [Brunner 1969, Haslett 2004, Monteoliva 2014, Ion 2016]
- P5CDH1; Trypanosoma cruzi [Mantilla 2015]
- P5CS (former name); Oryza sativa [Gao 2009]
- PDH; Rattus norvegicus [Thompson 1985]
- PpALDH12; Physcomitrium patens [Korasick 2019]
- Put2; Saccharomyces cerevisiae [Pemberton 2014]
- PutA; Escherichia coli [Moxley 2014]
- pyrroline-5-carboxylate synthase (two isoforms: short form and long form); Mammalia [Wu 2009]
- Tc00.1047053510943.50; Trypanosoma cruzi [Mantilla 2015]
- YcgN; Bacillus licheniformis [Li 2018]
- ZmALDH12; Zea mays [Korasick 2019]

References:
[Small 1990] Small, W.C.; Jones, M.E. Pyrroline 5-carboxylate dehydrogenase of the mitochondrial matrix of rat liver. Purification, physical and kinetic characteristics (1990), J. Biol. Chem., 265, 18668-18672.
[Hull 1989] Hull, E.P.; Green, P.M.; Arst, H.N.; Scazzocchio, C. Cloning and physical characterization of the L-proline catabolism gene cluster of Aspergillus nidulans (1989), Mol. Microbiol., 3, 553-559.
[Isobe 1987] Isobe, K.; Matsuzawa, T.; Soda, K. Crystallization and characterization of 1-pyrroline-5-carboxylate dehydrogenase from Bacillus sphaericus (1987), Agric. Biol. Chem., 51, 1947-1953.
[Small 1987] Small, C.; Jones, M.E. A specific radiochemical assay for pyrroline-5-carboxylate dehydrogenase (1987), Anal. Biochem., 161, 380-386.
[Thompson 1985] Thompson, S.G.; Wong, P.T.H.; Leong, S.F.; McGeer, E.G. Regional distribution in rat brain of 1-pyrroline-5-carboxylate dehydrogenase and its localization to specific glial cells (1985), J. Neurochem., 45, 1791-1796.
[Menzel 1981b] Menzel, R.; Roth, J. Purification of the putA gene product. A bifunctional membrane-bound protein from Salmonella typhimurium responsible for the two-step oxidation of proline to glutamate (1981), J. Biol. Chem., 256, 9755-9761.
[Herzfeld 1977] Herzfeld, A.; Mezl, V.A.; Knox, W.E. Enzymes metabolizing delta1-pyrroline-5-carboxylate in rat tissues (1977), Biochem. J., 166, 95-103.
[Boggess 1975] Boggess, S.F.; Paleg, L.G.; Aspinall, D. DELTA1-pyrroline-5-carboxylic acid dehydrogenase in barley, a proline-accumulating species (1975), Plant Physiol., 56, 259-262.
[Stewart 1974] Stewart, C.R.; Lai, E.Y. DELTA1-pyrroline-5-carboxylic acid dehydrogenase in mitochondrial preparations from plant seedlings (1974), Plant Sci. Lett., 3, 173-181.
[Strecker 1971] Strecker, H.J. DELTA1-pyrroline-5-carboxylate dehydrogenase (ox liver) (oxidation of DELTA1-pyrroline-5-carboxylate to glutamate) (1971), Methods Enzymol., 17B, 262-265.
[Brunner 1969] Brunner, G.; Neupert, W. Localisation of proline oxidase and DELTA1-pyrroline-5-carboxylic acid dehydrogenase in rat liver (1969), FEBS Lett., 3, 283-286.
[Adams 1960] Adams, E.; Goldstone, A. Hydroxyproline metabolism. IV. Enzymatic synthesis of gamma-hydroxyglutamate from DELTA1-pyrroline-3-hydroxy-5-carboxylate (1960), J. Biol. Chem., 235, 3504-3512.
[Strecker 1960] Strecker, H.J. The interconversion of glutamic acid and proline (1960), J. Biol. Chem., 235, 3218-3223.
[Schaap 1997] Schaap, P.J.; Muller, Y.; Sonnenberg, A.S.; van Griensven, L.J.; Visser, J. The Agaricus bisporus pruA gene encodes a cytosolic delta 1-pyrroline-5-carboxylate dehydrogenase which is expressed in fruit bodies but not in gill tissue (1997), Appl. Environ. Microbiol., 63, 57-62.
[Smith 1995] Smith, D.D.S.; Wood, N.J.; Hodgson, D.A. Interaction between primary and secondary metabolism in Streptomyces coelicolor A3(2): role of pyrroline-5-carboxylate dehydrogenase (1995), Microbiology, 141, 1739-1744.
[Forlani 1997a] Forlani, G.; Scainelli, D.; Nielsen, E. Two DELTA1-pyrroline-5-carboxylate dehydrogenase isoforms are expressed in cultured Nicotiana plumbaginifolia cells and are differentially modulated during the culture growth cycle (1997), Planta, 202, 242-248.
[Forlani 2000] Forlani, G.; Mangiagalli, A.; Pinter, C.; Nielsen, E. Expression of DELTA1-pyrroline-5-carboxylate dehydrogenase and proline/arginine homeostasis in Solanum tuberosum (2000), Physiol. Plant., 110, 22-27.
[Forlani 1997b] Forlani, G.; Scainelli, D.; Nielsen, E. DELTA1-Pyrroline-5-carboxylate dehydrogenase from cultured cells of potato. Purification and properties (1997), Plant Physiol., 113, 1413-1418.
[Fahmy 1997] Fahmy, A.S.; Mohamed, S.A.; Girgis, R.B.; Abdel-Ghaffar, F.A. Enzymes of DELTA1-pyrroline-5-carboxylate metabolism in the camel tick Hyalomma dromedarii during embryogenesis. Purification and characterization of DELTA1-pyrroline-5-carboxylate dehydrogenases (1997), Comp. Biochem. Physiol. B, 118, 229-237.
[Haslett 2004] Haslett, M.R.; Pink, D.; Walters, B.; Brosnan, M.E. Assay and subcellular localization of pyrroline-5-carboxylate dehydrogenase in rat liver (2004), Biochim. Biophys. Acta, 1675, 81-86.
[Inagaki 2006] Inagaki, E.; Ohshima, N.; Takahashi, H.; Kuroishi, C.; Yokoyama, S.; Tahirov, T.H. Crystal structure of Thermus thermophilus DELTA1-pyrroline-5-carboxylate dehydrogenase (2006), J. Mol. Biol., 362, 490-501.
[Tizzano 2007] Tizzano, M.; Sbarbati, A. Is rat LRRP Ba1-651 a Delta-1-pyrroline-5-carboxylate dehydrogenase activated by changes in the concentration of sweet molecules? (2007), Med. Hypotheses, 68, 864-867.
[Gao 2009] Gao, C.; Han, B. Evolutionary and expression study of the aldehyde dehydrogenase (ALDH) gene superfamily in rice (Oryza sativa) (2009), Gene, 431, 86-94.
[Wu 2009] Wu, G.; Bazer, F.W.; Davis, T.A.; Kim, S.W.; Li, P.; Marc Rhoads, J.; Carey Satterfield, M.; Smith, S.B.; Spencer, T.E.; Yin, Y. Arginine metabolism and nutrition in growth, health and disease (2009), Amino Acids, 37, 153-168.
[Pemberton 2013] Pemberton, T.A.; Tanner, J.J. Structural basis of substrate selectivity of delta(1)-pyrroline-5-carboxylate dehydrogenase (ALDH4A1): semialdehyde chain length (2013), Arch. Biochem. Biophys., 538, 34-40.
[Pemberton 2014] Pemberton, T.A.; Srivastava, D.; Sanyal, N.; Henzl, M.T.; Becker, D.F.; Tanner, J.J. Structural studies of yeast delta(1)-pyrroline-5-carboxylate dehydrogenase (ALDH4A1): active site flexibility and oligomeric state (2014), Biochemistry, 53, 1350-1359.
[Monteoliva 2014] Monteoliva, M.I.; Rizzi, Y.S.; Cecchini, N.M.; Hajirezaei, M.R.; Alvarez, M.E. Context of action of proline dehydrogenase (ProDH) in the hypersensitive response of Arabidopsis (2014), BMC Plant Biol., 14, 21.
[Ion 2016] Ion, B.; Aboelnga, M.; Gauld, J. Insights from molecular dynamics on substrate binding and effects of active site mutations in delta1-pyrroline-5-carboxylate dehydrogenase (2016), Can. J. Chem., 94, 1151-1162.
[Gong 2014] Gong, M.; Tang, C.; Zhu, C. Cloning and expression of delta-1-pyrroline-5-carboxylate dehydrogenase in Escherichia coli DH5alpha improves phosphate solubilization (2014), Can. J. Microbiol., 60, 761-765.
[Forlani 2015] Forlani, G.; Bertazzini, M.; Zarattini, M.; Funck, D. Functional characterization and expression analysis of rice delta(1)-pyrroline-5-carboxylate dehydrogenase provide new insight into the regulation of proline and arginine catabolism (2015), Front. Plant Sci., 6, 591.
[Moxley 2014] Moxley, M.A.; Sanyal, N.; Krishnan, N.; Tanner, J.J.; Becker, D.F. Evidence for hysteretic substrate channeling in the proline dehydrogenase and delta1-pyrroline-5-carboxylate dehydrogenase coupled reaction of proline utilization A (PutA) (2014), J. Biol. Chem., 289, 3639-3651.
[Mantilla 2015] Mantilla, B.S.; Paes, L.S.; Pral, E.M.; Martil, D.E.; Thiemann, O.H.; Fernandez-Silva, P.; Bastos, E.L.; Silber, A.M. Role of delta1-pyrroline-5-carboxylate dehydrogenase supports mitochondrial metabolism and host-cell invasion of Trypanosoma cruzi (2015), J. Biol. Chem., 290, 7767-7790.
[Luo 2013] Luo, M.; Singh, R.K.; Tanner, J.J. Structural determinants of oligomerization of delta(1)-pyrroline-5-carboxylate dehydrogenase: identification of a hexamerization hot spot (2013), J. Mol. Biol., 425, 3106-3120.
[Li 2018] Li, B.; Cai, D.; Hu, S.; Zhu, A.; He, Z.; Chen, S. Enhanced synthesis of poly gamma glutamic acid by increasing the intracellular reactive oxygen species in the Bacillus licheniformis delta1-pyrroline-5-carboxylate dehydrogenase gene ycgN-deficient strain (2018), Appl. Microbiol. Biotechnol., 102, 10127-10137 .
[Korasick 2019] Korasick, D.A.; Koncitikova, R.; Kopecna, M.; Hajkova, E.; Vigouroux, A.; Morera, S.; Becker, D.F.; Sebela, M.; Tanner, J.J.; Kopecny, D. Structural and biochemical characterization of aldehyde dehydrogenase 12, the last enzyme of proline catabolism in plants (2019), J. Mol. Biol., 431, 576-592 .